Organism: Nitratidesulfovibrio vulgaris (strain ATCC 29579 / DSM 644 / CCUG 34227 / NCIMB 8303 / VKM B-1760 / Hildenborough) (Desulfovibrio vulgaris)

Sub-pathway: GMP from guanine
Step 1 of 1: Xanthine-guanine phosphoribosyltransferase, gene gpt (DVU_1066), UniProt Q72D63, EC 2.4.2.-, 2.4.2.22
  guanine + 5-phospho-alpha-D-ribose 1-diphosphate => GMP + diphosphate [RHEA:25424]
  xanthine + 5-phospho-alpha-D-ribose 1-diphosphate => XMP + diphosphate [RHEA:10800]
  hypoxanthine + 5-phospho-alpha-D-ribose 1-diphosphate => IMP + diphosphate [RHEA:17973]
  Cofactors: Mg(2+)
  Location: Cell inner membrane; Peripheral membrane protein
  Function: Purine salvage pathway enzyme that catalyzes the transfer of the ribosyl-5-phosphate group from 5-phospho-alpha-D-ribose 1-diphosphate (PRPP) to the N9 position of the 6-oxopurines guanine and xanthine to form the corresponding ribonucleotides GMP (guanosine 5'-monophosphate) and XMP (xanthosine 5'-monophosphate), with the release of PPi. To a lesser extent, also acts on hypoxanthine.
  Evidence for the pathway: by sequence model

Pathway: GMP biosynthesis via salvage pathway (purine metabolism) in Nitratidesulfovibrio vulgaris (strain ATCC 29579 / DSM 644 / CCUG 34227 / NCIMB 8303 / VKM B-1760 / Hildenborough) (Desulfovibrio vulgaris).
